Pathway figure: The effects of intraamniotic LPS exposure on the TRP metabolic pathways in the placenta and fetal brain
Paper: Impact of intraamniotic inflammation on tryptophan metabolism in the placenta-fetal brain axis in rats. Cilia Abad, et al. Reproduction. 2025 Apr 18;169(5). PMC12023346, F7
Text mining of the figure suggests these Homo sapiens genes: TPH2, IDO1, KMO, TPH1, IDO2

Caption: Schematic illustration of the effects of intraamniotic LPS exposure on the TRP metabolic pathways in the placenta and fetal brain. Created in BioRender.com
